Bckdhb (MGI:MGI:88137)
Organism: Mus musculus
Type: Gene Ontology causal activity model

Annotated activities:
- Bckdhb has branched-chain 2-oxo acid dehydrogenase activity [direct assay: PMID 9611264]
- Bckdhb acts causally upstream of or within amino acid catabolic process [author statement supported by traceable reference: PMID 8268236]
Other statements:
- Bckdhb (located in mitochondrial inner membrane) [author statement supported by traceable reference: PMID 8268236]
- Bckdhb (located in mitochondrion) [high throughput direct assay: PMID 18614015]